KANSL2
Organism: Homo sapiens
Identifier: Q9H9L4
Protein name: KAT8 regulatory NSL complex subunit 2

Regulation collected from pathway and interaction resources:
1. Binding partners, no direction known: WDR5 [ELM, HINT, IntAct, Lit-BM-17; PMID 24788516, 27705803]

Intercellular roles and location: intracellular